Effect of hyperoxia on gene expression

Organism: Plasmodium falciparum 3D7
Source: Malaria Parasite Metabolic Pathways (MPMP)

Category: Biochemistry > Post-translational - Other protein modifications

Roles in the map and the genes that fill them:
- PF3D7_1230200
- PF3D7_1210900: GPI mannosyltransferase I
- PF3D7_0308000: DNA polymerase delta small subunit, putative
- PF3D7_0725000
- PF3D7_1004400: RNA-binding protein, putative
- PF3D7_1034600: translation initiation factor IF-3, putative
- PF3D7_0311600
- PF3D7_1111100
- PF3D7_1028400
- PF3D7_0715600: GTP-binding translation elongation factor tu family protein, putative
- PF3D7_1309400: HORMA domain protein, putative
- PF3D7_1435700
- PF3D7_0504000: cation transporting P-ATPase, ATPase3
- PF3D7_1206500: Tat binding protein 1(TBP-1)-interacting protein, putative
- PF3D7_0708800
- PF3D7_1122900: dynein heavy chain, putative
- PF3D7_1201400: Plasmodium exported protein, unknown function
- PF3D7_0628800: glutamyl-tRNA(Gln) amidotransferase subunit B, putative
- PF3D7_0730100
- PF3D7_0628900: RAP protein, putative
- PF3D7_1437900: HSP40, subfamily A
- PF3D7_1249900: ribosomal RNA small subunit methyltransferase a2, putative
- PF3D7_1431800: apyrase
- PF3D7_0719200: NIMA related kinase 4
- PF3D7_1411400: plastid replication-repair enzyme
- PF3D7_0607800
- PF3D7_1334300: MSP7-like protein
- PF3D7_1330800: RNA-binding protein, putative
- PF3D7_0212000
- PF3D7_1443400: WD repeat-containing protein, putative
- PF3D7_0111400: conserved Plasmodium protein, unknown function gametocyte exported protein 19
- PF3D7_1405400: DNA mismatch repair protein, putative
- PF3D7_0930200: leucine-rich repeat protein
- PF3D7_1434300: Hsp70/Hsp90 organizing protein
- PF3D7_0612300
- PF3D7_1307300: ATP-dependent RNA helicase dbp6
- PF3D7_1319100: ubiquitin carboxyl-terminal hydrolase mindy, putative
- PF3D7_1035000: U2 snRNA/tRNA pseudouridine synthase, putative
- PF3D7_1416200: metacaspase-3, putative
- PF3D7_0928800: serine/threonine protein kinase, putative
- PF3D7_0524800
- PF3D7_1313400
- PF3D7_1351600: glycerol kinase
- PF3D7_1020800: dihydrolipoamide acyltransferase component E2
- PF3D7_0316300: inorganic pyrophosphatase
- PF3D7_1241700: replication factor C subunit 4, putative
- PF3D7_0413900: ubiquitin carboxyl-terminal hydrolase 13, putative
- PF3D7_1221400: inner membrane complex protein 1h, putative
- PF3D7_1360500: guanylyl cyclase beta
- PF3D7_1203000: origin recognition complex subunit 1
- PF3D7_0306400: FAD-dependent glycerol-3-phosphate dehydrogenase, putative
- PF3D7_0525500: WD repeat-containing protein, putative
- PF3D7_0502000: vacuolar protein sorting-associated protein 11, putative
- PF3D7_1410900: ribosome maturation protein SBDS, putative
- PF3D7_1027300: peroxiredoxin merozoite capping protein 1
- PF3D7_1366500: nucleoside diphosphate kinase
- PF3D7_1147700: ATP synthase subunit delta, mitochondrial, putative
- PF3D7_1311400: AP-1 complex subunit mu-1
- PF3D7_0109000: photosensitized INA-labeled protein PHIL1
- PF3D7_1224000: GTP cyclohydrolase I
- PF3D7_1020400: rRNA(cytosine-c(5))-methyltransferase, putative
- PF3D7_1003800
- PF3D7_1020500: ribosomal silencing factor rsfs, putative
- PF3D7_1437200: ribonucleoside-diphosphate reductase large subunit, putative
- PF3D7_1420400: glycine--tRNA ligase
- PF3D7_0702000: Plasmodium exported protein (hyp12), unknown function
- PF3D7_1315900: exportin-T, putative
- PF3D7_0423100: AP-4 complex subunit sigma, putative
- PF3D7_1401300: proline aminopeptidase
- PF3D7_0324700
- PF3D7_1017500: myosin essential light chain ELC
- PF3D7_1465800: dynein beta chain, putative
- PF3D7_1352100: ABC transporter B family member 6, putative, ABCB6
- PF3D7_0913500: apicoplast-minus ipp-rescued 4
- PF3D7_1303500
- PF3D7_1022600: kelch protein K10
- PF3D7_1009000: diphthine methyl ester synthase, putative
- PF3D7_1453400: gamma-tubulin complex component, putative
- PF3D7_1014400: MO15-related protein kinase
- PF3D7_1413800: diphthamide biosynthesis protein 1, putative
- PF3D7_1030200: claudin-like apicomplexan microneme protein
- PF3D7_1352200
- PF3D7_0201600
- PF3D7_0918900: gamma-glutamylcysteine synthetase
- PF3D7_1355300: histone-lysine N-methyltransferase, putative
- PF3D7_0821100: protein kinase 1
- PF3D7_1330000: pith domain-containing protein, putative
- PF3D7_0511300
- PF3D7_1445100: histidine--tRNA ligase, putative
- PF3D7_1218600: arginine-tRNA ligase; arginyl-tRNA synthetase
- PF3D7_0423500: glideosome associated protein with multiple membrane spans 2
- PF3D7_1325000: U6 snRNA-associated Sm-like protein LSm6, putative
- PF3D7_0926100: protein kinase, putative
- PF3D7_1127000: protein phosphatase, putative
- PF3D7_1104200: chromatin remodeling protein
- PF3D7_1231600: pre-mRNA-splicing factor ATP-dependent RNA helicase PRP2, putative
- PF3D7_1357700
- PF3D7_1138100: ubiquitin-related modifier 1, putative
- PF3D7_0909300: apoptosis-related protein
- PF3D7_0815600: eukaryotic translation initiation factor 3 subunit G, putative
- PF3D7_0712600
- PF3D7_0914600: transcription elongation factor 1, putative
- PF3D7_1341900: V-type proton ATPase subunit D, putative
- PF3D7_1301900: Plasmodium exported protein, unknown function
- PF3D7_1125800: kelch domain-containing protein, putative
- PF3D7_0523400: DnaJ protein, putative
- PF3D7_1447300: mitochondrial ribosomal protein S14 precursor, putative
- PF3D7_0208000
- PF3D7_1237800: ubiquitin-like modifier HUB1, putative
- PF3D7_1229800: myosin J
- PF3D7_0902500: serine/threonine protein kinase, FIKK family
- PF3D7_1361400
- PF3D7_1207100
- PF3D7_1305400
- PF3D7_1355700: NLI interacting factor-like phosphatase, putative
- PF3D7_1353200: membrane associated histidine-rich protein 2
- PF3D7_0207000: merozoite surface protein 4
- PF3D7_0207500: serine repeat antigen 6
- PF3D7_0936800: Plasmodium exported protein (PHISTc), unknown function
- PF3D7_0904700: bacterial histone-like protein
- PF3D7_0301300
- PF3D7_0822300: small nuclear ribonucleoprotein G, putative
- PF3D7_1355200: RAP protein, putative
- PF3D7_1137100: ribosomal protein s9, mitochondrial, putative
- PF3D7_0111500: UMP-CMP kinase, putative
- PF3D7_0501700
- PF3D7_1141600: dolichol-phosphate mannosyltransferase
- PF3D7_0212600
- PF3D7_1248000: tRNA-splicing endonuclease, putative
- PF3D7_1334600: MSP7-like protein
- PF3D7_0220800
- PF3D7_1227900: RNA pseudouridylate synthase, putative
- PF3D7_0720700: phosphoinositide-binding protein px1
- PF3D7_0109600
- PF3D7_0414900
- PF3D7_0902200: serine/threonine protein kinase, FIKK family
- PF3D7_0424300
- PF3D7_1036000: merozoite surface protein 11
- PF3D7_1475000: mediator of RNA polymerase ii transcription subunit 31, putative
- PF3D7_1306800: RED-like protein, putative
- PF3D7_1335100: merozoite surface protein 7
